Nod-like receptor (NLR) signaling pathway
Bos taurus pathway, WikiPathways WP1032
This pathway was inferred from Homo sapiens pathway WP288 with a 64.0% conversion rate.
Classified as: NOD-like receptor signaling pathway

Mammalian cells have evolved a set of specialized pattern recognition-molecules (PRMs) to detect conserved molecular motifs present on pathogens known as pathogen associated-molecular-patterns (PAMPs). NLR proteins (alternatively named NBD-LRR or CATERPILLER) represent one subclass of PRMs that have recently attracted much attention. Their cytoplasmic location differs from the classical PRMs which are mostly membrane spanning receptors (such as the Toll-like-receptors (TLRs) or lectins) and accordingly NLRs were proposed to be activated mainly by intracellular bacterial pathogens.

Interactions:
- MDP leads to Nod2 (dashed line)
- TriDAP leads to Nod1 (dashed line)
- CARD -- CARD
- Nod1 (CARD) leads to KD (CARD)
- KD (CARD) leads to TAB1; TAB2 (MAP3K7)
- TAB1; TAB2 (MAP3K7) leads to MAPK
- TAB1; TAB2 (MAP3K7) leads to EPHB2
- TAB1; TAB2 (MAP3K7) leads to MAPK8
- TAB1; TAB2 (MAP3K7) leads to K63-linked Ub (CHUK, IKBKG, IKBKB)
- K63-linked Ub (CHUK, IKBKG, IKBKB) leads to Iأژآ؛Bأژآ± (RELA:CD40 complex)
- Iأژآ؛Bأژآ± (RELA:CD40 complex) leads to degradation (dashed line)
- Iأژآ؛Bأژآ± (RELA:CD40 complex) leads to transcription (dashed line)
- DAMPS leads to NALP3 inflammasome (dashed line)
- NALP3 inflammasome leads to IL-1أ¯آ؟آ½ and IL-18 (dashed line)
- ERBB2IP (ERBIN) inhibits Nod2 (CARD)
- Nod2 (CARD) leads to KD (CARD)

Genes and proteins (9): ERBIN, CHUK, IKBKG, RELA, MAPK8, EPHB2, MAP3K7, IKBKB, CD40

Metabolites: DAMPS, TriDAP, MDP

Diagram labels: Caspase-1; NALP3; RIP2; ASC; Inflammasome pathway
References:
- Fritz JH et al. (2006) Nod-like proteins in immunity, inflammation and disease. Nat Immunol. PMID 17110941
- Carneiro LA et al. (2008) Nod-like proteins in inflammation and disease. J Pathol. PMID 18161746
- Mariathasan S et al. (2007) Inflammasome adaptors and sensors: intracellular regulators of infection and inflammation. Nat Rev Immunol. PMID 17186029
- Kufer TA (2008) Signal transduction pathways used by NLR-type innate immune receptors. Mol Biosyst. PMID 18414735
- Meylan E et al. (2006) Intracellular pattern recognition receptors in the host response. Nature. PMID 16823444
- Shaw MH et al. (2008) NOD-like receptors (NLRs): bona fide intracellular microbial sensors. Curr Opin Immunol. PMID 18585455